Reaction: hydrogencarbonate [side 1] + coproporphyrin III [side 2] = hydrogencarbonate [side 2] + coproporphyrin III [side 1]
Mass and charge balanced. Transport between compartments.
Compounds:
- hydrogencarbonate (MNXM1094693; chebi:17544), CHO3, charge -1, SMILES [H]OC(=O)[O-]
- coproporphyrin III (MNXM164684; chebi:131725), C36H34N4O8, charge -4, SMILES CC1=C2/C=C3\N=C(/C=C4\N/C(=C\C5=N/C(=C\C(=C1CCC(=O)[O-])N2)C(C)=C5CCC(=O)[O-])C(C)=C4CCC(=O)[O-])C(CCC(=O)[O-])=C3C

The same reaction in each source database:
- BiGG: Bicarbonate [extracellular] + Coproporphyrin Iii [cytosol] = Bicarbonate [cytosol] + Coproporphyrin Iii [extracellular]
- VMH: Bicarbonate [cytosol] + Coproporphyrin III [extracellular] => Bicarbonate [extracellular] + Coproporphyrin III [cytosol]

Names: Transport by OATP1B Carriers into Extracellular Space

Source identifiers: BiGG C05770te4, VMH C05770te4
MetaNetX MNXR154961
